TRIM37: innate immunity interactions
Curated in InnateDB. Organism: Homo sapiens.

BYSL interacts with TRIM37 (physical association). two hybrid, PMID 25416956
PRC1 interacts with TRIM37 (physical association). pull down, T cell, embryonic kidney cell line, PMID 16189514; affinity chromatography technology, PMID 16189514
TRAF6 physically interacts with TRIM37 (physical interaction). gst pull down, PMID 11279055; pull down, PMID 11279055
TRIM37 interacts with ELAVL1 (physical association; TRIM37 rna). anti bait coimmunoprecipitation, epithelial cell, cervical cancer cell line, PMID 19322201